C5a-C5a:C6a+*-*+S2a:C1c+O5a-C1c+O5a
KEGG reaction class RC02856 (atom-type changes at the reaction centre, the different atoms and the matched atoms)

Substrate-product pairs
  3-Methyl-2-oxobutanoic acid / [Dihydrolipoyllysine-residue (2-methylpropanoyl)transferase] S-(2-methylpropanoyl)dihydrolipoyllysine
  3-Methyl-2-oxobutanoic acid / 2-Methylpropanoyl-CoA
  (S)-3-Methyl-2-oxopentanoic acid / (S)-2-Methylbutanoyl-CoA
  (S)-3-Methyl-2-oxopentanoic acid / [Dihydrolipoyllysine-residue (2-methylpropanoyl)transferase] S-(2-methylbutanoyl)dihydrolipoyllysine

Reactions
  3-Methyl-2-oxobutanoic acid + Enzyme N6-(lipoyl)lysine <=> [Dihydrolipoyllysine-residue (2-methylpropanoyl)transferase] S-(2-methylpropanoyl)dihydrolipoyllysine + CO2 (R01701)
  3-Methyl-2-oxobutanoic acid + CoA + 2 Oxidized ferredoxin <=> 2-Methylpropanoyl-CoA + CO2 + 2 Reduced ferredoxin + H+ (R07160)
  (S)-3-Methyl-2-oxopentanoic acid + CoA + 2 Oxidized ferredoxin <=> (S)-2-Methylbutanoyl-CoA + CO2 + 2 Reduced ferredoxin + H+ (R08567)
  3-Methyl-2-oxobutanoic acid + CoA + NAD+ <=> 2-Methylpropanoyl-CoA + CO2 + NADH + H+ (R01210)
  (S)-3-Methyl-2-oxopentanoic acid + Enzyme N6-(lipoyl)lysine <=> [Dihydrolipoyllysine-residue (2-methylpropanoyl)transferase] S-(2-methylbutanoyl)dihydrolipoyllysine + CO2 (R04225)
  (S)-3-Methyl-2-oxopentanoic acid + CoA + NAD+ <=> (S)-2-Methylbutanoyl-CoA + CO2 + NADH + H+ (R03171)

Pathways
  Valine, leucine and isoleucine degradation (rn00280)
  Metabolic pathways (rn01100)
  2-Oxocarboxylic acid metabolism (rn01210)

Orthologs
  2-oxoisovalerate dehydrogenase E1 component subunit alpha [EC:1.2.4.4] (K00166)
  2-oxoisovalerate dehydrogenase E1 component subunit beta [EC:1.2.4.4] (K00167)
  2-oxoisovalerate ferredoxin oxidoreductase alpha subunit [EC:1.2.7.7] (K00186)
  2-oxoisovalerate ferredoxin oxidoreductase beta subunit [EC:1.2.7.7] (K00187)
  2-oxoisovalerate ferredoxin oxidoreductase delta subunit [EC:1.2.7.7] (K00188)
  2-oxoisovalerate/pyruvate ferredoxin oxidoreductase gamma subunit [EC:1.2.7.7 1.2.7.1] (K00189)
  2-oxoisovalerate dehydrogenase E1 component [EC:1.2.4.4] (K11381)
